A human gene variant entry

[Variations]
  mutations; OmimVar: 604569

[Networks]
  IgSF CAM signaling (nt06546)

[Diseases]
  Pitt-Hopkins syndrome (H00756)
  Autism (H02111)

Name of this variant: CNTNAP2 mutation
KEGG variant 26047v1, Homo sapiens
Type: Loss of function
Gene: CNTNAP2  contactin-associated protein-like 2 precursor

[References]
  Smogavec M et al. Eight further individuals with intellectual disability and epilepsy carrying bi-allelic CNTNAP2 aberrations allow delineation of the mutational and phenotypic spectrum. J Med Genet 53:820-827 (2016) doi:10.1136/jmedgenet-2016-103880
  Bakkaloglu B et al. Molecular cytogenetic analysis and resequencing of contactin associated protein-like 2 in autism spectrum disorders. Am J Hum Genet 82:165-73 (2008) doi:10.1016/j.ajhg.2007.09.017
